1,2-Dehydroreticuline (cpd03680) in ModelSEED biochemistry

formula C19H22NO4, charge 1, mass 328.0; SMILES COc1ccc(CC2=[N+](C)CCc3cc(OC)c(O)cc32)cc1O; InChIKey ZALYXKJOOUDZCC-UHFFFAOYSA-O

Synonyms: 1,2-Dehydroreticulinium; 1,2-dehydroreticulinium; 3,4-Dihydro-7-hydroxy-1-[(3-hydroxy-4-methoxyphenyl)methyl]-6- methoxy-2-(methyl-14C)-isoquinolinium; 3,4-Dihydro-7-hydroxy-1-[(3-hydroxy-4-methoxyphenyl)methyl]-6-methoxy-2-(methyl-14C)-isoquinolinium; 7-hydroxy-1-(3-hydroxy-4-methoxybenzyl)-6-methoxy-2-methyl-3,4-dihydroisoquinolinium; reticulinylium

KEGG C06167; MetaCyc 12-DEHYDRORETICULINIUM; ChEBI 18363

Formed in:
- (+)-Reticuline + A <=> 1,2-Dehydroreticuline + AH2 (rxn06501, EC 1.5.-.-)
- O2 + (+)-Reticuline + Reduced flavin <=> 2 H2O + H+ + 1,2-Dehydroreticuline + Flavin (rxn40652, EC 1.14.19.54)
- O2 + (+)-Reticuline + reduced [NADPH--hemoprotein reductase] <=> 2 H2O + H+ + 1,2-Dehydroreticuline + oxidized [NADPH--hemoprotein reductase] (rxn54073)
Consumed in:
- NADPH + H+ + 1,2-Dehydroreticuline => NADP + (R)-Reticuline (rxn03211, EC 1.5.1.27)
- 2 H+ + 1,2-Dehydroreticuline => (+)-Reticuline (rxn24652)